PDCD10
Organism: Homo sapiens

Complexes listed under this subunit:
STK25, PDCD10 [PDB; PDB:3w8h]
CCM2, PDCD10 x4 [PDB; PDB:4tvq]
PDCD10 x2 [PDB; PDB:3l8i, PDB:3ajm]
PDCD10 x2, STK26 x2 [PDB; PDB:3w8i, PDB:4geh]
CCM endothelial permeability complex: KRIT1, CCM2, PDCD10 x2 [ComplexPortal; PMID 25825518, 14755292; PDB:4tvq]